A biosynthetic gene cluster
Organism: Streptomyces anulatus (NCBI taxon 1892)
Biosynthetic class: ribosomal, RiPP
Locus: LC318724.1
Annotation: completeness unknown, quality questionable.

Genes, in cluster order
BBA31803.1 (757 aa, + strand): MMPL family transporter. predicted role: biosynthetic, additional
BBA31804.1 (219 aa, + strand): transcriptional regulator. predicted role: regulatory
BBA31805.1 (42 aa, + strand): precursor peptide
BBA31806.1 (307 aa, + strand): SAM-dependent methytransferase. predicted role: biosynthetic, additional
tlsE (BBA31807.1; 265 aa, + strand): MaoC dehydratase
tlsF (BBA31808.1; 327 aa, + strand): acyltransferase. predicted role: biosynthetic, additional; domain order PKS_AT
tlsG (BBA31809.1; 259 aa, + strand): 3-oxoacyl-ACP reductase. predicted role: biosynthetic, additional; domain order PKS_KR
tlsH (BBA31810.1; 86 aa, + strand): acyl carrier protein. predicted role: biosynthetic, additional; domain order PP-binding
tlsI (BBA31811.1; 410 aa, + strand): 3-oxoacyl-ACP synthase. predicted role: biosynthetic, additional; domain order PKS_KS(Iterative-KS)
tlsJ (BBA31812.1; 258 aa, + strand): 3-oxoacyl-ACP reductase. predicted role: biosynthetic, additional; domain order PKS_KR
tlsK (BBA31813.1; 336 aa, + strand): epimerase. predicted role: biosynthetic, additional; domain order NAD_binding_4
tlsL (BBA31814.1; 428 aa, + strand): PLP-dependent aminotransferase. predicted role: biosynthetic, additional; domain order Aminotran_3
tlsM (BBA31815.1; 192 aa, + strand): polyketide cyclase. domain order Polyketide_cyc
tlsN (BBA31816.1; 396 aa, + strand): acyl-CoA dehydrogenase. predicted role: biosynthetic, additional
tlsO (BBA31817.1; 305 aa, + strand): hypothetical protein
tlsP (BBA31818.1; 600 aa, + strand): FMN-dependent nitroreductase. predicted role: biosynthetic; domains PF00881
tlsQ (BBA31819.1; 727 aa, + strand): YcaO protein. predicted role: biosynthetic; domains TIGR03604, YcaO
tlsR (BBA31820.1; 260 aa, + strand): hypothetical protein
tlsS (BBA31821.1; 393 aa, + strand): peptidase M16. predicted role: biosynthetic, additional; domains Peptidase_M16
tlsT (BBA31822.1; 356 aa, + strand): peptidase M16C. predicted role: biosynthetic, additional; domains Peptidase_M16_C
tlsU (BBA31823.1; 291 aa, + strand): MOSC domain containing protein

References: PMID 28611443, doi:10.1038/sj.onc.1209217

This cluster makes telomestatin (MIBiG BGC0001797).

Compounds
telomestatin: C26H14N8O7S, 582.0706 Da; SMILES CC1=C2N=C(O1)C1CSC(=N1)C1=COC(=N1)C1=COC(=N1)C1=COC(=N1)C1=COC(=N1)C1=COC(=N1)C1=C(C)OC2=N1; bioactivity: inhibitor at 5.0 micromolar; database ids npatlas:NPA06938